MNXR138340: Fatty acid omega-hydroxylase (18:1(9Z))

Reaction: reduced cytochrome P450 + (9Z)-octadecenoate + O2 = Omega hydroxy octadecenoate (18:1(9Z)) + oxidized cytochrome P450 + H2O
Not balanced or not checked.

The same reaction in each source database:
- BiGG FAH1819Z (Fatty acid omega-hydroxylase (18:1(9Z))): Oxidized flavoprotein (cytochrome P-450) + H2O H2O + Omega hydroxy octadecenoate (18:1(9Z)) = Reduced flavoprotein (cytochrome P-450) + O2 O2 + Octadecenoate (18:1(9Z))
- ModelSEED rxn34751 (fatty acid omega-hydroxylase (18:1(9Z)); R_FAH1819Z): O2 + Reduced flavoprotein (cytochrome P-450) + octadecenoate (18:1(9Z)) = H2O + Oxidized flavoprotein (cytochrome P-450) + omega hydroxy octadecenoate (18:1(9Z))
